Organism: Shewanella sp MR-4
Source: RegPrecise 3
Regulator type: RNA regulatory element
Size: 10 genes in 2 operons
Method: comparative genomics reconstruction; positions are relative to the first gene's start codon

Regulated operons:
- omp_thi-ykoF-pnuT-thiK. Element: TAGCGCCGCCAAGGG... at -165 (score 67.3). Genes: omp_thi (Shewmr4_2310): predicted thiamin-specific outer membrane transporter, TonB-dependent; ykoF (Shewmr4_2309): Thiamin/hydroxymethyl pyrimidine-binding YkoF, putative; pnuT (Shewmr4_2308): Predicted thiamin transporter PnuT; thiK (Shewmr4_2307): predicted thiamine kinase, aminoglycoside phosphotransferase family.
- thiC-thiDE-thiF-thiS-thiG-thiH. Element: CCATCTTGTCGGAGT... at -256 (score 72.6). Genes: thiC (Shewmr4_1881): Phosphomethylpyrimidine synthase; thiDE (Shewmr4_1882): Phosphomethylpyrimidine kinase (EC 2.7.4.7) / Thiamin-phosphate pyrophosphorylase (EC 2.5.1.3); thiF (Shewmr4_1883): Sulfur carrier protein adenylyltransferase ThiF; thiS (Shewmr4_1884): Sulfur carrier protein ThiS; thiG (Shewmr4_1885): Thiazole synthase; thiH (Shewmr4_1886): 2-iminoacetate synthase (EC 1.3.99.n2).

Regulon: TPP regulon
Biological process: Thiamine biosynthesis
Effector: Thiamine pyrophosphate
Regulator family: RF00059
Regulog: TPP - Shewanellaceae
